SPATA2 (spermatogenesis associated 2)
Signalling relations curated in SPIKE. Organism: Homo sapiens.

Interacts with: CEP72 (Y2H) [PMID 16189514, 17145710]; TRAF2 (IP) [PMID 16189514, 16713569]; DUT (IP) [PMID 16189514]